Reaction: Phosphate + Trehalose 6-phosphate <-> D-Glucose 6-phosphate + beta-D-Glucose 1-phosphate (SABIO-RK)
KEGG Reaction: R05767